Relations of Homo sapiens MAPK12 in INOH, through Pathway Commons
These relations were computed from reaction records, so a cited paper may support only one of the underlying steps. Where INOH names a whole class, such as kinases, every member is listed, tested or not.

MAPK12 controls phosphorylation of AKT1 [PMID 15996891, 16303314]; AKT2 [PMID 15996891, 16303314]; AKT3 [PMID 15996891, 16303314].